tmc2a (ZFIN:ZDB-GENE-060526-280)
GO-CAM causal activity model. Organism: Danio rerio.

Annotated activities:
- tmc2a acts causally upstream of or within detection of mechanical stimulus involved in sensory perception of sound [genetic interaction: PMID 25114259]